Organism: Homo sapiens
Type: enzyme
EC: 2.7.1.33
Location: Cytoplasm (Probable)
General function: Involved in pantothenate kinase activity
Specific function: Plays a role in the physiological regulation of the intracellular CoA concentration (By similarity).
Domains: Fumble (PF03630)

## Reactions
reaction R03018 (experimental data)
reaction R02971 (experimental data)
reaction R04391 (experimental data)

## Associated metabolites
Pantothenic acid; Adenosine triphosphate; D-4'-Phosphopantothenate; 4'-Phosphopantothenoylcysteine; ADP; Pantetheine 4'-phosphate; Pantetheine; D-Pantothenoyl-L-cysteine

## Pathways
coenzyme A biosynthesis; Pantothenate and CoA biosynthesis (map00770)

## Gene Ontology
Biological process: coenzyme A biosynthetic process
Cellular component: cytoplasm
Function: adenyl nucleotide binding; catalytic activity; binding; transferase activity; transferase activity, transferring phosphorus-containing groups; kinase activity; pantothenate kinase activity; nucleoside binding; atp binding; adenyl ribonucleotide binding; purine nucleoside binding
Molecular function: pantothenate kinase activity; ATP binding
Process: coenzyme a biosynthetic process; coenzyme biosynthetic process; coenzyme metabolic process; cofactor metabolic process; cellular metabolic process; metabolic process

## References
PMID 14702039, PMID 15489334, PMID 11479594

Protein: Pantothenate kinase 3 (gene PANK3, UniProt Q9H999, HMDBP01027, locus 5q34); also called Pantothenic acid kinase 3, hPanK3